N-hydroxy-3-(1-(phenylthio)methyl-1H-1,2,3-triazol-4-yl)benzamide
Homo sapiens, Comparative Toxicogenomics Database, MeSH C000592886

N-hydroxy-3-(1-(phenylthio)methyl-1H-1,2,3-triazol-4-yl)benzamide results in increased expression of mRNA:
- ALB (PMID 25084468)
